probable ATP-binding component of ABC transporter (PA3019); also called uup

Organism: Pseudomonas aeruginosa PAO1
Location: Cytoplasmic
Specific function: ATP binding, ATPase activity

Gene Ontology:
Function: ATP binding; ATPase activity